conserved hypothetical protein (PA3601); also called ykgM

Organism: Pseudomonas aeruginosa PAO1
Location: Unknown
General function: translation
Specific function: structural constituent of ribosome